RHEA:60648: an N-(acyl)-sphingosylphosphoethanolamine = an N-(acyl)-sphingosyl-1,3-cyclic phosphate + ethanolamine

Left side:
- an N-(acyl)-sphingosylphosphoethanolamine [N-(acyl)-sphingosylphosphoethanolamine zwitterion]: CHEBI:143891; formula C6H13N2O6PR2, charge 0; SMILES [1*][C@@H](O)[C@H](COP(=O)([O-])OCC[NH3+])NC([2*])=O
Right side:
- an N-(acyl)-sphingosyl-1,3-cyclic phosphate [N-(acyl)-sphingosyl-1,3-cyclicphosphate(1−)]: CHEBI:143892; formula C4H5NO5PR2, charge -1; SMILES [1*][C@H]1OP(=O)([O-])OC[C@@H]1NC([2*])=O
- ethanolamine [ethanolaminium(1+)]: CHEBI:57603; formula C2H8NO, charge 1; SMILES [NH3+]CCO
Reaction SMILES (left to right): [1*][C@@H](O)[C@H](COP(=O)([O-])OCC[NH3+])NC([2*])=O>>[1*][C@H]1OP(=O)([O-])OC[C@@H]1NC([2*])=O.[NH3+]CCO
Status: approved, chemically balanced.
General form of 1 reaction(s):
- N-dodecanoyl-heptadecasphing-4-enine-1-phosphoethanolamine = N-dodecanoyl-heptadecasphing-4-enine-1,3-cyclic phosphate + ethanolamine (RHEA:60616)

Enzymes curated in Swiss-Prot (220 proteins, 26 organisms):
- Loxosceles arizonica (Arizona brown spider): Dermonecrotic toxin LarSicTox-betaID1 (A0A0D4WTV1; experimental; PMID:25752604); Dermonecrotic toxin LarSicTox-alphaIB2bii (C0JAU4; by similarity); Dermonecrotic toxin LarSicTox-alphaIB2c (C0JAU6; by similarity); Dermonecrotic toxin LarSicTox-alphaIB1aii (C0JAV0; by similarity); Dermonecrotic toxin LarSicTox-alphaIB1aiii (C0JAV1; by similarity); Dermonecrotic toxin LarSicTox-alphaIB1aiv (C0JAV2; by similarity); Dermonecrotic toxin LarSicTox-alphaIB1b (C0JAW0; by similarity); Dermonecrotic toxin LarSicTox-alphaIB1c (C0JAW3; by similarity); Dermonecrotic toxin LarSicTox-alphaII1 (C0JB08; by similarity); Dermonecrotic toxin LarSicTox-alphaIII1 (C0JB09; by similarity); Dermonecrotic toxin LarSicTox-alphaIV1 (C0JB22; by similarity); Dermonecrotic toxin LarSicTox-alphaVII1 (C0JB30; by similarity); Dermonecrotic toxin LarSicTox-alphaIB1ai (Q4ZFU1; by similarity); Dermonecrotic toxin LarSicTox-alphaIB2bi (Q4ZFU2; experimental; PMID:25752604); Dermonecrotic toxin LarSicTox-alphaI-1 (Q7Z1N0; by similarity); Dermonecrotic toxin LarSicTox-alphaIB2a (Q7Z1Y7; by similarity)
- Sicarius terrosus (Cave spider): Dermonecrotic toxin StSicTox-betaIB1i (A0A0D4WV12; experimental; PMID:25752604); Dermonecrotic toxin StSicTox-betaIC1 (C0JB39; by similarity); Dermonecrotic toxin StSicTox-betaIF1 (C0JB54; by similarity)
- Hemiscorpius lepturus (Scorpion): Dermonecrotic toxin Hl-PLD1 (A0A1L4BJ98; by similarity)
- Ixodes scapularis (Black-legged tick) (Deer tick): SPH, Dermonecrotic toxin SPH (Q202J4; by similarity)
- Loxosceles aff. spinulosa (strain GJB-2008) (Recluse spider): Dermonecrotic toxin LafSicTox-betaIE2 (C0JB48; by similarity); Dermonecrotic toxin LafSicTox-betaIE1 (C0JB51; by similarity)
- Loxosceles amazonica (Recluse spider): Dermonecrotic toxin LamSicTox-alphaIC1 (C0JAZ9; by similarity); Dermonecrotic toxin LamSicTox-alphaIV1i (C0JB18; by similarity); Dermonecrotic toxin LamSicTox-alphaIV1ii (C0JB19; by similarity); Dermonecrotic toxin LamSicTox-alphaIV1iii (C0JB20; by similarity)
- Loxosceles apachea (Apache recluse spider): Dermonecrotic toxin LapSicTox-alphaIB2 (C0JAU3; by similarity); Dermonecrotic toxin LapSicTox-alphaIB1ai (C0JAV3; by similarity); Dermonecrotic toxin LapSicTox-alphaIB1aii (C0JAV4; by similarity); Dermonecrotic toxin LapSicTox-alphaIB1aiii (C0JAV5; by similarity); Dermonecrotic toxin LapSicTox-alphaIB1aiv (C0JAV6; by similarity); Dermonecrotic toxin LapSicTox-alphaIB1c (C0JAV7; by similarity); Dermonecrotic toxin LapSicTox-alphaIB1bi (C0JAV8; by similarity); Dermonecrotic toxin LapSicTox-alphaIB1b2 (C0JAV9; by similarity); Dermonecrotic toxin LapSicTox-alphaIB1b3 (C0JAW2; by similarity); Dermonecrotic toxin LapSicTox-alphaII1 (C0JB07; by similarity)
- Loxosceles boneti (North American fiddleback spider): Dermonecrotic toxin LbSicTox-alphaIB1b (P0C2K0; by similarity); Dermonecrotic toxin LbSicTox-betaIA1a (Q5YD76; by similarity); Dermonecrotic toxin LbSicTox-alphaIB1a (Q5YD77; by similarity)
- Loxosceles cf. spinulosa (strain GJB-2008) (Recluse spider): Dermonecrotic toxin LcsSicTox-betaIC1 (C0JB40; by similarity)
- Loxosceles deserta (Desert recluse spider): Dermonecrotic toxin LdSicTox-alphaIB2 (C0JAU5; by similarity); Dermonecrotic toxin LdSicTox-alphaIB1bi (C0JAW4; by similarity); Dermonecrotic toxin LdSicTox-alphaIB1bii (C0JAW5; by similarity); Dermonecrotic toxin LdSicTox-alphaIB1ai (C0JAW6; by similarity); Dermonecrotic toxin LdSicTox-alphaIB1aii (C0JAW7; by similarity); Dermonecrotic toxin LdSicTox-alphaIB1aiii (C0JAW8; by similarity); Dermonecrotic toxin LdSicTox-alphaIB1aiv (C0JAW9; by similarity); Dermonecrotic toxin LdSicTox-alphaIB1av (C0JAX0; by similarity); Dermonecrotic toxin LdSicTox-alphaIB1avi (C0JAX1; by similarity); Dermonecrotic toxin LdSicTox-alphaIB3b (C0JAX2; by similarity); Dermonecrotic toxin LdSicTox-alphaIB3ai (C0JAX3; by similarity); Dermonecrotic toxin LdSicTox-alphaIB3aii (C0JAX4; by similarity); Dermonecrotic toxin LdSicTox-alphaIB3aiii (C0JAX5; by similarity); Dermonecrotic toxin LdSicTox-alphaIB3aiv (C0JAX7; by similarity); Dermonecrotic toxin LdSicTox-alphaIB3av (C0JAX9; by similarity); Dermonecrotic toxin LdSicTox-alphaIB3avi (C0JAY0; by similarity); Dermonecrotic toxin LdSicTox-alpha-1 (P0C2K1; by similarity)
- Loxosceles gaucho (Spider): Dermonecrotic toxin LgSicTox-alphaIC1 (K9USW8; by similarity); Dermonecrotic toxin LgSicTox-alphaI-1 (P0C2K2; by similarity); Dermonecrotic toxin LgSicTox-beta-LOXN1/LOXN7 (P0C2K3; by similarity); Dermonecrotic toxin LgSicTox-beta-LOXN2 (P0C2K4; by similarity); Dermonecrotic toxin LgSicTox-beta-LOXN3 (P0C2K5; by similarity); Dermonecrotic toxin LgSicTox-beta-LOXN4 (P0C2K6; by similarity); Dermonecrotic toxin LgSicTox-LOXN5 (P0C2K7; by similarity); Dermonecrotic toxin LgSicTox-LOXN6 (P0C2K8; by similarity); Dermonecrotic toxin LgSicTox-beta-LOXN8 (P0C2K9; by similarity); Dermonecrotic toxin LgSicTox-alphaI-Loxn-A (P69502; by similarity); Dermonecrotic toxin LgSicTox-alphaIA1 (Q4VDB5; by similarity)
- Loxosceles hirsuta (Recluse spider): Dermonecrotic toxin LhSicTox-alphaIA2ai (C0JAQ5; by similarity); Dermonecrotic toxin LhSicTox-alphaIA2aii (C0JAQ8; by similarity); Dermonecrotic toxin LhSicTox-alphaIA2aiii (C0JAQ9; by similarity); Dermonecrotic toxin LhSicTox-alphaIA2aiv (C0JAR0; by similarity); Dermonecrotic toxin LhSicTox-alphaIA2av (C0JAR2; by similarity); Dermonecrotic toxin LhSicTox-alphaIA2avi (C0JAR3; by similarity); Dermonecrotic toxin LhSicTox-alphaIA2avii (C0JAR7; by similarity); Dermonecrotic toxin LhSicTox-alphaIA2aviii (C0JAR8; by similarity); Dermonecrotic toxin LhSicTox-alphaIA2bi (C0JAR9; by similarity); Dermonecrotic toxin LhSicTox-alphaIA2bii (C0JAS0; by similarity); Dermonecrotic toxin LhSicTox-alphaIA2biii (C0JAS1; by similarity); Dermonecrotic toxin LhSicTox-alphaIA2biv (C0JAS2; by similarity); Dermonecrotic toxin LhSicTox-alphaIA2bv (C0JAS3; by similarity); Dermonecrotic toxin LhSicTox-alphaIA2bvi (C0JAS4; by similarity); Dermonecrotic toxin LhSicTox-alphaIA1i (C0JAT4; by similarity); Dermonecrotic toxin LhSicTox-alphaIA1ii (C0JAT5; by similarity); Dermonecrotic toxin LhSicTox-alphaIA1iii (C0JAT6; by similarity); Dermonecrotic toxin LhSicTox-alphaIA1iv (C0JAT8; by similarity); Dermonecrotic toxin LhSicTox-alphaIV1i (C0JB14; by similarity); Dermonecrotic toxin LhSicTox-alphaIV1ii (C0JB15; by similarity); Dermonecrotic toxin LhSicTox-alphaIV1iii (C0JB16; by similarity); Dermonecrotic toxin LhSicTox-alphaIV2 (C0JB17; by similarity); Dermonecrotic toxin LhSicTox-alphaVI1i (C0JB31; by similarity); Dermonecrotic toxin LhSicTox-alphaVI1ii (C0JB32; by similarity)
- Loxosceles intermedia (Brown spider): Dermonecrotic toxin LiSicTox-alphaV1 (A4USB4; by similarity); Dermonecrotic toxin LiSicTox-alphaIA2bi (B2KKV6; by similarity); Dermonecrotic toxin LiSicTox-alphaIA2bii (B2KKV7; by similarity); Dermonecrotic toxin LiSicTox-alphaIA2aiii (B2KKV8; by similarity); Dermonecrotic toxin LiSicTox-alphaII2 (B2KKW0; by similarity); Dermonecrotic toxin LiSicTox-alphaI-1 (P0C2L0; by similarity); Dermonecrotic toxin LiSicTox-alphaIA1a (P0CE80; by similarity); Dermonecrotic toxin LiSicTox-alphaIA1bi (P0CE81; by similarity); Dermonecrotic toxin LiSicTox-alphaIA1bii (P0CE82; by similarity); Dermonecrotic toxin LiSicTox-alphaIA2ai (P0CE83; by similarity); Dermonecrotic toxin LiSicTox-alphaIA2aii (P0CE84; by similarity); Dermonecrotic toxin LiSicTox-alphaIVA1 (P0DM60; by similarity); Dermonecrotic toxin LiSicTox-betaID1 (Q1W694; by similarity); Dermonecrotic toxin LiSicTox-alphaII1 (Q1W695; by similarity); Dermonecrotic toxin LiSicTox-betaIA1ii (Q27Q54; by similarity); Dermonecrotic toxin LiSicTox-betaIA1i (Q2XQ09; by similarity)
- Loxosceles laeta (South American recluse spider) (Scytodes laeta): Dermonecrotic toxin LlSicTox-alphaIII3ii (C0JB12; by similarity); Dermonecrotic toxin LlSicTox-alphaIII3iii (C0JB13; by similarity); Dermonecrotic toxin LlSicTox-alphaIV1i (C0JB23; by similarity); Dermonecrotic toxin LlSicTox-alphaIV1ii (C0JB24; by similarity); Dermonecrotic toxin LlSicTox-alphaIV2i (C0JB25; by similarity); Dermonecrotic toxin LlSicTox-alphaIV2ii (C0JB26; by similarity); Dermonecrotic toxin LlSicTox-alphaIV2iii (C0JB27; by similarity); Dermonecrotic toxin LlSicTox-alphaIV2iv (C0JB28; by similarity); Dermonecrotic toxin LlSicTox-alphaIV3 (C0JB29; by similarity); Dermonecrotic toxin (E5D3Z8; by similarity); Dermonecrotic toxin (E5D3Z9; by similarity); Dermonecrotic toxin LlSicTox-alphaIII-1 (P0C2L1; by similarity); Dermonecrotic toxin LlSicTox-alphaIII2 (Q1KY79; by similarity); Dermonecrotic toxin LlSicTox-alphaIII1ii (Q1KY80; by similarity); Dermonecrotic toxin LlSicTox-betaIA1 (Q8I912; by similarity); Dermonecrotic toxin LlSicTox-alphaIII3i (Q8I913; by similarity); Dermonecrotic toxin LlSicTox-alphaIII1i (Q8I914; by similarity)
- Loxosceles reclusa (Brown recluse spider): Dermonecrotic toxin LrSicTox-alphaIA1i (P0CE78; by similarity); Dermonecrotic toxin LrSicTox-alphaIA1ii (P0CE79; by similarity); Dermonecrotic toxin LrSicTox-alphaIB1 (Q5YD75; by similarity); Dermonecrotic toxin LrSicTox-alphaI-1 (Q7M485; by similarity)
- Loxosceles rufescens (Mediterranean recluse spider) (Scytodes rufescens): Dermonecrotic toxin LruSicTox-alphaIC1b (C0JB00; by similarity); Dermonecrotic toxin LruSicTox-alphaIC1c (C0JB01; by similarity); Dermonecrotic toxin LruSicTox-alphaIC1d (C0JB02; by similarity); Dermonecrotic toxin LruSicTox-alphaIC1a (C0JB03; by similarity); Dermonecrotic toxin LruSicTox-alphaIC2 (C0JB04; by similarity); Dermonecrotic toxin LruSicTox-alphaIV1 (C0JB21; by similarity)
- Loxosceles sabina (Tucson recluse spider): Dermonecrotic toxin LsaSicTox-alphaIB2i (C0JAU7; by similarity); Dermonecrotic toxin LsaSicTox-alphaIB2ii (C0JAU8; by similarity); Dermonecrotic toxin LsaSicTox-alphaIB2iii (C0JAU9; by similarity); Dermonecrotic toxin LsaSicTox-alphaIB1ai (C0JAY1; by similarity); Dermonecrotic toxin LsaSicTox-alphaIB1bi (C0JAY2; by similarity); Dermonecrotic toxin LsaSicTox-alphaIB1bii (C0JAY3; by similarity); Dermonecrotic toxin LsaSicTox-alphaIB1aii (C0JAY4; by similarity); Dermonecrotic toxin LsaSicTox-alphaIB1aiii (C0JAY5; by similarity); Dermonecrotic toxin LsaSicTox-alphaIB1aiv (C0JAY8; by similarity); Dermonecrotic toxin LsaSicTox-alphaIB1av (C0JAY9; by similarity); Dermonecrotic toxin LsaSicTox-alphaIB1avi (C0JAZ0; by similarity)
- Loxosceles similis (Brazilian brown spider) (Loxosceles surata): Dermonecrotic toxin LsSicTox-alphaIA1 (Q56JA9; by similarity)
- Loxosceles sp. (strain 4 GJB-2008) (Recluse spider): Dermonecrotic toxin Ls4SicTox-alphaIII1i (C0JB10; by similarity); Dermonecrotic toxin Ls4SicTox-alphaIII1ii (C0JB11; by similarity)
- Loxosceles spadicea (Recluse spider): Dermonecrotic toxin LspaSicTox-alphaIA2i (C0JAS6; by similarity); Dermonecrotic toxin LspaSicTox-alphaIA2ii (C0JAS7; by similarity); Dermonecrotic toxin LspaSicTox-alphaIA2iii (C0JAS8; by similarity); Dermonecrotic toxin LspaSicTox-alphaIA2iv (C0JAT3; by similarity); Dermonecrotic toxin LspaSicTox-alphaIA1i (C0JAT9; by similarity); Dermonecrotic toxin LspaSicTox-alphaIA1ii (C0JAU1; by similarity); Dermonecrotic toxin LspaSicTox-alphaIA1iii (C0JAU2; by similarity); Dermonecrotic toxin LspaSicTox-alphaII1 (C0JB05; by similarity)
- Loxosceles spinulosa (Recluse spider): Dermonecrotic toxin LspiSicTox-betaIE2i (C0JB41; by similarity); Dermonecrotic toxin LspiSicTox-betaIE2ii (C0JB42; by similarity); Dermonecrotic toxin LspiSicTox-betaIE2iii (C0JB43; by similarity); Dermonecrotic toxin LspiSicTox-betaIE3i (C0JB44; by similarity); Dermonecrotic toxin LspiSicTox-betaIE3ii (C0JB45; by similarity); Dermonecrotic toxin LspiSicTox-betaIE4i (C0JB46; by similarity); Dermonecrotic toxin LspiSicTox-betaIE4ii (C0JB47; by similarity); Dermonecrotic toxin LspiSicTox-betaIE1i (C0JB49; by similarity); Dermonecrotic toxin LspiSicTox-betaIE1ii (C0JB50; by similarity); Dermonecrotic toxin LspiSicTox-betaIII1 G (C0JB92; by similarity); Dermonecrotic toxin LspiSicTox-betaIII2 (C0JB93; by similarity); Dermonecrotic toxin LspiSicTox-betaIII1 B (C0JB94; by similarity)
- Loxosceles variegata (Recluse spider): Dermonecrotic toxin LvSicTox-alphaIC1ai (C0JAZ1; by similarity); Dermonecrotic toxin LvSicTox-alphaIC1aii (C0JAZ2; by similarity); Dermonecrotic toxin LvSicTox-alphaIC1aiii (C0JAZ3; by similarity); Dermonecrotic toxin LvSicTox-alphaIC1bi (C0JAZ4; by similarity); Dermonecrotic toxin LvSicTox-alphaIC1bii (C0JAZ5; by similarity); Dermonecrotic toxin LvSicTox-alphaIC1biii (C0JAZ6; by similarity); Dermonecrotic toxin LvSicTox-alphaIC1biv (C0JAZ7; by similarity); Dermonecrotic toxin LvSicTox-alphaIC1bv (C0JAZ8; by similarity); Dermonecrotic toxin LvSicTox-alphaII1 (C0JB06; by similarity)
- Sicarius albospinosus (Six-eyed crab spider) (Hexophthalma albospinosa): Dermonecrotic toxin SaSicTox-betaIIB1 (C0JB91; by similarity)
- Sicarius cf. damarensis (strain GJB-2008) (Six-eyed sand spider): Dermonecrotic toxin SdSicTox-betaIF1 (C0JB55; by similarity); Dermonecrotic toxin SdSicTox-betaIIB1bi (C0JB71; by similarity); Dermonecrotic toxin SdSicTox-betaIIB1bii (C0JB72; by similarity); Dermonecrotic toxin SdSicTox-betaIIB1biii (C0JB73; by similarity); Dermonecrotic toxin SdSicTox-betaIIB1biv (C0JB74; by similarity); Dermonecrotic toxin SdSicTox-betaIIB1bv (C0JB75; by similarity); Dermonecrotic toxin SdSicTox-betaIIB1ai (C0JB76; by similarity); Dermonecrotic toxin SdSicTox-betaIIB1aii (C0JB77; by similarity); Dermonecrotic toxin SdSicTox-betaIIB1aiii (C0JB78; by similarity); Dermonecrotic toxin SdSicTox-betaIIB1ai (C0JB79; by similarity); Dermonecrotic toxin SdSicTox-betaIIB1bvi (C0JB80; by similarity); Dermonecrotic toxin SdSicTox-betaIIB1bvii (C0JB81; by similarity); Dermonecrotic toxin SdSicTox-betaIIB1bviii (C0JB82; by similarity); Dermonecrotic toxin SdSicTox-betaIIB1bix (C0JB83; by similarity); Dermonecrotic toxin SdSicTox-betaIIB1bx (C0JB84; by similarity); Dermonecrotic toxin SdSicTox-betaIIB1bxi (C0JB85; by similarity); Dermonecrotic toxin SdSicTox-betaIIB1bxii (C0JB86; by similarity); Dermonecrotic toxin SdSicTox-betaIIB1bxiii (C0JB87; by similarity); Dermonecrotic toxin SdSicTox-betaIIB1bxiv (C0JB88; by similarity); Dermonecrotic toxin SdSicTox-betaIIB2i (C0JB89; by similarity); Dermonecrotic toxin SdSicTox-betaIIB2ii (C0JB90; by similarity)
- Sicarius patagonicus (Six-eyed sand spider): Dermonecrotic toxin SpaSicTox-betaIF1 (C0JB52; by similarity); Dermonecrotic toxin SpaSicTox-betaIIA1 (C0JB68; by similarity); Dermonecrotic toxin SpaSicTox-betaIIA2 (C0JB69; by similarity); Dermonecrotic toxin SpaSicTox-betaIIA3 (C0JB70; by similarity)
- Sicarius peruensis (Six-eyed sand spider) (Thomisoides peruensis): Dermonecrotic toxin SpeSicTox-betaIB3 (C0JB33; by similarity); Dermonecrotic toxin SpeSicTox-betaIB4 (C0JB34; by similarity); Dermonecrotic toxin SpeSicTox-betaIB1a (C0JB35; by similarity); Dermonecrotic toxin SpeSicTox-betaIB1b (C0JB36; by similarity); Dermonecrotic toxin SpeSicTox-betaIB2a (C0JB37; by similarity); Dermonecrotic toxin SpeSicTox-betaIB2b (C0JB38; by similarity); Dermonecrotic toxin SpeSicTox-betaIF1 (C0JB53; by similarity); Dermonecrotic toxin SpeSicTox-betaIIA3i (C0JB56; by similarity); Dermonecrotic toxin SpeSicTox-betaIIA3ii (C0JB57; by similarity); Dermonecrotic toxin SpeSicTox-betaIIA2ii (C0JB58; by similarity); Dermonecrotic toxin SpeSicTox-betaIIA2i (C0JB60; by similarity); Dermonecrotic toxin SpeSicTox-betaIIA2iii (C0JB61; by similarity); Dermonecrotic toxin SpeSicTox-betaIIA2iv (C0JB62; by similarity); Dermonecrotic toxin SpeSicTox-betaIIA2v (C0JB65; by similarity); Dermonecrotic toxin SpeSicTox-betaIIA1 (C0JB67; by similarity)

Literature: PMID:25752604
